Pathophisiology of Sickle Cell Disease and New Drugs for the Treatment
Pathophisiology of Sickle Cell Disease and New Drugs for the Treatment. Lucia De Franceschi. Mediterr J Hematol Infect Dis. 2009;1(1):e2009024. PMC3033152, F1

Schematic diagram of the ion transport pathways involved in sickle cell dehydration and action sites of potential therapeutic blockers: Ca2+activated K+ channel (Gardos channel, KCNN4): Clotrimazole (CLT) and ICA-17043; K-Cl cotransport (KCC1/3/4): Magnesium (Mg) Pidolate; Deoxygenation-induced pathway: Dipyridamole; Anion conductive pathway: NS3623. Deoxygenation induces Hb S polymerization and sickling, with associated increased membrane permeability and abnormal function of different ion transport pathways, resulting in K+, Cl− and water loss and red cell dehydration (modified from De Franceschi L et al. Haematologica 89: 348, 2004).
